Streptomycin biosynthesis in Arabidopsis thaliana
Subsystem of OptFlux repository model AraGEM, a genome-scale metabolic model of Arabidopsis thaliana. It holds 6 reactions and 10 genes.

reaction | equation | compartment | EC | gene rule | PMID
inositol-3-phosphate synthase isozyme 2 / myo-inositol-1-phosphate synthase 2 / MI-1-P synthase 2 / IPS 2 | Inositol 1-phosphate <-> D-Glucose 6-phosphate | cytosol | 5.5.1.4 | MIPS2 or MIPS1 or MIPS3 | -
phosphoglucomutase, cytoplasmic, putative / glucose phosphomutase, putative | D-Glucose 1-phosphate <-> alpha-D-Glucose 6-phosphate_p | plastid | 5.4.2.5 | - | -
phosphoglucomutase, cytoplasmic, putative / glucose phosphomutase, putative | D-Glucose 1-phosphate <-> alpha-D-Glucose 6-phosphate_c | cytosol | 5.4.2.5 | - | -
hexokinase, putative | ATP_c + alpha-D-Glucose_c -> ADP_c + alpha-D-Glucose 6-phosphate_c | cytosol | 2.7.1.2 | HXK3 or HXK2 or HXK1 or HKL3 | -
NAD-dependent epimerase/dehydratase family protein | dTDP-glucose <-> 4,6-Dideoxy-4-oxo-dTDP-D-glucose + H2O_c | cytosol | 4.2.1.46 | UXS5 or UXS1 | -
inositol-1(or 4)-monophosphatase, putative / inositol monophosphatase, putative / IMPase, putative | Inositol 1-phosphate + H2O_c <-> myo-Inositol + Orthophosphate_c | cytosol | 3.1.3.25 | VTC4 | -